Pathway figure: cAMP as a regulator of immunity
Paper: The cAMP Pathway as Therapeutic Target in Autoimmune and Inflammatory Diseases. Verena Katharina Raker, et al. Front Immunol. 2016;7:123. PMC4814577, F1

Caption: cAMP as a regulator of immunity. Adenylate cyclases (AC) produce cAMP from adenosin-tri-phosphate (ATP). High levels of cytosolic cAMP lead to activation of protein kinase A (PKA). PKA stimulation induces the phosphorylation of transcription factors, such as CREB, ICER/CREM, ATF-1, and CBP to drive camp-driven genes. Phosphodiesterase 4 (PDE4) decreases intracellular cAMP levels and counterbalances the intracellular cAMP effect. ATF, cAMP-dependent transcription factor; CBP, cAMP-binding protein; CNG, cyclic nucleotide-gated ion channel; CREB, cAMP response element-binding protein; ICER, inducible cAMP early repressor; P, phosphorylation.
